EC 2.4.2.49: neamine phosphoribosyltransferase

Reaction catalysed:
- neamine + 5-phospho-alpha-D-ribose 1-diphosphate = 5''-phosphoribostamycin + diphosphate
Comments:
- Involved in the biosynthetic pathways of several clinically important aminocyclitol antibiotics, including ribostamycin, neomycin and butirosin.
Class: Transferases (EC 2.-.-.-) > Glycosyltransferases (EC 2.4.-.-) > Pentosyltransferases (EC 2.4.2.-)
Rhea reactions: neamine + 5-phospho-alpha-D-ribose 1-diphosphate = 5''-phosphoribostamycin + diphosphate (RHEA:34043)
Cofactors recorded on its proteins: a divalent metal cation (1)
Pathways recorded on its proteins:
- Antibiotic biosynthesis; butirosin biosynthesis (1)

Swiss-Prot proteins (1 in 1 organisms):
- Niallia circulans (Bacillus circulans): btrL (Q4H4F7)
